PPP2R1B: innate immunity interactions
Curated in InnateDB. Organism: Homo sapiens.

- ZNF114 interacts with PPP2R1B (physical association). anti tag coimmunoprecipitation, epithelial cell, embryonic kidney cell line, PMID 26186194
- ZNF219 interacts with PPP2R1B (physical association). anti tag coimmunoprecipitation, epithelial cell, embryonic kidney cell line, PMID 26186194